MNXR185098: reaction in the MetaNetX namespace

Reaction: a (3Z)-dodec-3-enoyl-[acp] (MNXM147905) = trans-Dodec-2-enoyl-[acp] (MNXM728708)
Not balanced or not checked.

The same reaction in each source database:
- ModelSEED rxn43344: (2E)-Dodecenoyl-[acp] = 2 H+ + 3Z-dodec-3-enoyl-ACPs
